Organism: Homo sapiens

Regulation collected from pathway and interaction resources:
- E2F4 (Transcription factor E2F4) regulates transcription of [this gene product] [HTRIdb; PMID 17531812]
- FOXP3 (Forkhead box protein P3) regulates transcription of [this gene product] [HTRIdb; PMID 20554955]

Target: RUNDC1
Identifier: Q96C34
Protein name: RUN domain-containing protein 1